A human signalling or metabolic network element (an asterisk marks a variant)

Definition
EML4-ALK -> PI3K -> PIP3 -> AKT -| BAD

Steps
1. EML4-ALK (ALK*) activates PI3K (PIK3CA, PIK3CB, PIK3CD).
2. PI3K leads to PIP3 (Phosphatidylinositol-3, 4, 5-trisphosphate).
3. PIP3 activates AKT (AKT1, AKT2, AKT3).
4. AKT inhibits BAD.

Variants
238v1 (EML4-ALK)  EML4-ALK fusion
238v2 (EML4-ALK)  First generation TKI-resistant ALK1 mutation

Metabolites
Phosphatidylinositol-3,4,5-trisphosphate (C05981)

Genes
ALK; ALK receptor tyrosine kinase (GeneID 238)
PIK3CA; phosphatidylinositol-4,5-bisphosphate 3-kinase catalytic subunit alpha (GeneID 5290)
PIK3CB; phosphatidylinositol-4,5-bisphosphate 3-kinase catalytic subunit beta (GeneID 5291)
PIK3CD; phosphatidylinositol-4,5-bisphosphate 3-kinase catalytic subunit delta (GeneID 5293)
AKT1; AKT serine/threonine kinase 1 (GeneID 207)
AKT2; AKT serine/threonine kinase 2 (GeneID 208)
AKT3; AKT serine/threonine kinase 3 (GeneID 10000)
BAD; BCL2 associated agonist of cell death (GeneID 572)

The network described above: EML4-ALK fusion kinase to PI3K signaling pathway
KEGG network element N00047, Homo sapiens
Type: Variant

Network maps
Non-small cell lung cancer (nt06266)
PI3K signaling (cancer) (nt06214)

Pathways
Non-small cell lung cancer (hsa05223)

Diseases
Non-small cell lung cancer (H00014)

References
Roskoski R Jr. Anaplastic lymphoma kinase (ALK): structure, oncogenic activation, and pharmacological inhibition. Pharmacol Res 68:68-94 (2013) doi:10.1016/j.phrs.2012.11.007
Janne PA et al. Factors underlying sensitivity of cancers to small-molecule kinase inhibitors. Nat Rev Drug Discov 8:709-23 (2009) doi:10.1038/nrd2871
Raghav KP et al. Role of HGF/MET axis in resistance of lung cancer to contemporary management. Transl Lung Cancer Res 1:179-93 (2012) doi:10.3978/j.issn.2218-6751.2012.09.04
Solomon B et al. Current status of targeted therapy for anaplastic lymphoma kinase-rearranged non-small cell lung cancer. Clin Pharmacol Ther 95:15-23 (2014) doi:10.1038/clpt.2013.200
